“Aerobic glycolytic imaging” of human gliomas using combined pH-, oxygen-, and perfusion-weighted magnetic resonance imaging
“Aerobic glycolytic imaging” of human gliomas using combined pH-, oxygen-, and perfusion-weighted magnetic resonance imaging. Akifumi Hagiwara, et al. Neuroimage Clin. 2021;32:102882. PMC8609049, F1

Schematic overview of metabolic pathway in IDH wild-type and mutant gliomas. Similar to other malignant tumors, IDH wild-type glioma is characterized by a high level of aerobic glycolysis (Warburg effect). Hypoxia induces upregulation of HIF1α, leading to overexpression of glycolysis-related proteins/enzymes, namely, GLUT, HK2, MCT, and LDHA, thereby accelerating glycolysis. On the other hand, HIF1α response to hypoxia is blunted in IDH mutant glioma, shifting the metabolism to oxidative phosphorylation. In this study, the extent of aerobic glycolysis was estimated by pH- and oxygen-sensitive imaging combined with perfusion imaging. The proteins/enzymes investigated in our study are labeled in black. Notably, MTRasym at 3.0 ppm increases not only in accordance with decrease in pH but also with increase in glutamine related to tumor activity. 2HG = 2-hydroxyglutarate, aKG = alpha-ketoglutarate, acetyl-CoA = acetyl coenzyme A, G6P = glucose-6-phosphate, GDH = glutamate dehydrogenase, GLS = glutaminase, GLUT = glucose transporter, HK2 = hexokinase 2, LAT = L-amino acid transporter, LDHA = lactic dehydrogenase A, MCT = monocarboxylate transporter, mTOR = mammalian target of rapamycin, PDH = pyruvate dehydrogenase, PDK1 = pyruvate dehydrogenase kinase 1, ROS = reactive oxygen species, TA = transaminase, TCA cycle = tricarboxylic acid cycle.

Automatic matches of the figure's words to Homo sapiens gene names (unchecked): LAT, GLS, HK2, LDHA, MTOR, PDK1, MTR
